Candidate Homo sapiens genes, from OCR of the figure and alias matching: CXCL12, SRC, CXCR4, USP33

Caption: The potential mechanism of USP33 regulating CRC via the β-arrestin-dependent ERK signaling pathway
Paper: The role of deubiquitinase USP33 in colorectal cancer tumorigenesis and its potential as a therapeutic target predictor. Yu Dai, et al. Discov Oncol. 2026 Dec;17(NA). PMC12988078, F1
Pathway figure: Deubiquitinase USP33 in colorectal cancer tumorigenesis and its potential as a therapeutic target predictor
